Pathway figure: Signaling pathways in lung cancer
Paper: Notch signaling and EMT in non-small cell lung cancer: biological significance and therapeutic application. Xun Yuan, et al. J Hematol Oncol. 2014;7:87. PMC4267749, F1

Caption: The signaling pathways in lung cancer. Oncogene activation or loss of tumor suppressor initiates lung tumor formation. The Notch, Wnt and TGF-β signaling pathway are involved in the induction of EMT, CSCs and metastasis of NSCLC.
